# mini-ykkC regulon

Organism: Citrobacter koseri ATCC BAA-895
Source: RegPrecise 3
Regulator type: RNA regulatory element
Size: 1 genes in 1 operons
Method: comparative genomics reconstruction; positions are relative to the first gene's start codon

Regulated operons:
- ykkC. Element: CTTTGCAGGACGACC... at -64 (score 41.9). Genes: ykkC (CKO_03683): Quaternary ammonium compound-resistance protein sugE.

Biological process: Multidrug resistance
Regulator family: RF01068
Regulog: mini-ykkC - Enterobacteriales
